Y49A3A.1, Protein Y49A3A.1 (Caenorhabditis elegans)
===================================================

Lipid-related gene in the LIPID MAPS Proteome Database (LMP008296). Gene ID 179935. UniProt G5EC25.

Synonyms: CELE_Y49A3A.1
Similarity: Belongs to the CDP-alcohol phosphatidyltransferase class-I family.
GO function: phosphotransferase activity, for other substituted phosphate groups (IEA)
GO process: phospholipid biosynthetic process (IEA)
GO component: membrane (IEA)
Domains: CDP-alcohol phosphatidyltransferase; Choline/ethanolamine phosphotransferase